Pathway figure: Cellular and molecular mechanisms of perineural invasion of pancreatic ductal adenocarcinoma
Paper: Cellular and molecular mechanisms of perineural invasion of pancreatic ductal adenocarcinoma. Jingbo Li, et al. Cancer Commun (Lond). 2021 Aug;41(8):642-660. PMC8360640, F2
Automatic matches of the figure's words to Homo sapiens gene names (unchecked): CXCL12, CXCR4, ADRB2, STAT3, NGFR, NGF, MMP9, HGF
Automatic matches of the figure's words to Mus musculus gene names (unchecked): Cxcl12, Cxcr4, Adrb2, Stat3, Ngfr, Ngf, Mmp9, Hgf

Caption: Chemokines and neurotransmitters in PNI and PDAC. Neural cells release C‐X‐C motif chemokine ligands (CX3CL and CXCL12), which can bind to receptors CX3CR1 and CXCR4, respectively, and activate the PI3K‐AKT pathway. In addition, neural cells secrete catecholamine and then induce tumor invasion to the nerves through the ADRB2‐PKA‐STAT3 signaling pathway. Similarly, HGF secreted by DRG binds to MET receptors on PDAC cells in a paracrine manner. The activation of MET leads to the upregulation of NGF and MMP9, which may enhance PNI. Abbreviations: ADRB2, adrenoceptor beta 2; CREB, CREB/ATF BZIP transcription factor; CX3CL1, C‐X3‐C motif chemokine ligand 1; CX3CR1, C‐X3‐C motif chemokine receptor 1; CXCL12, C‐X‐C motif chemokine ligand 12; CXCR4, C‐X‐C motif chemokine receptor 4; DRG, dorsal root ganglia; ECM, extracellular matrix; HGF, hepatocyte growth factor; MET, met proto‐oncogene, receptor tyrosine kinase; MMP9, matrix metallopeptidase 9; NGF, nerve growth factor; NGFR, nerve growth factor receptor; PDAC, pancreatic ductal adenocarcinoma; PKA, protein kinase CAMP‐activated catalytic; PNI, perineural invasion; STAT3, signal transducer and activator of transcription 3
